(6Z)-hexadec-6-enoyl-CoA (cpd33055) in ModelSEED biochemistry

formula C37H60N7O17P3S, charge -4, mass 999.899; SMILES CCCCCCCCC/C=C\CCCCC(=O)SCCNC(=O)CCNC(=O)[C@H](O)C(C)(C)COP(=O)([O-])OP(=O)([O-])OC[C@H]1O[C@@H](n2cnc3c(N)ncnc32)[C@H](O)[C@@H]1OP(=O)([O-])[O-]; InChIKey PVZUHJMOMJKUEF-HATLACBZSA-J

Synonyms: (6Z)-hexadecenoyl-CoA; (6Z)-hexadecenoyl-coenzyme A(4-); 16:1, n-10, cis-6 hexadecenoyl-CoA; 3'-phosphonatoadenosine 5'-{3-[(3R)-4-({3-[(2-{[(6Z)-hexadec-6-enoyl]sulfanyl}ethyl)amino]-3-oxopropyl}amino)-3-hydroxy-2,2-dimethyl-4-oxobutyl] diphosphate}; 6-cis-hexadecenoyl-CoA(4-); 6-cis-hexadecenoyl-coenzyme A(4-); C16:1(omega-10)-CoA(4-); delta6-hexadecenoyl-CoA

MetaCyc CPD-17313; ChEBI 74339

Formed in:
- O2 + 2 H+ + Palmitoyl-CoA + 2 FERROCYTOCHROME-B5 <=> 2 H2O + 2 FERRICYTOCHROME-B5 + (6Z)-hexadec-6-enoyl-CoA (rxn44736)
- O2 + 2 H+ + Palmitoyl-CoA + 2 Fe(II)-[cytochrome b5] <=> 2 H2O + (6Z)-hexadec-6-enoyl-CoA + 2 Fe(III)-[cytochrome b5] (rxn50593)